fumaric acid
Homo sapiens, Comparative Toxicogenomics Database, MeSH C032005

Fumaric acid results in decreased activity of protein:
- HLCS (PMID 26303405)

Interactions in context:
- MAPT protein mutant form results in decreased abundance of fumaric acid (PMID 39172838)
- PF-06840003 inhibits the reaction [MAPT protein mutant form results in decreased abundance of fumaric acid] (PMID 39172838)

Effects on cell and tissue processes:
- Liraglutide inhibits the reaction [[Pyruvaldehyde affects cellular metabolic process] which results in decreased abundance of fumaric acid], in Neural Stem Cells, Cell Line, Tumor (PMID 35985417)
- [Pyruvaldehyde affects cellular metabolic process] which results in decreased abundance of fumaric acid, in Neural Stem Cells, Cell Line, Tumor (PMID 35985417)
- [sodium arsenite affects cellular metabolic process] which results in increased abundance of fumaric acid, in Ureter, Epithelial Cells, Cell Line, Transformed (PMID 38977090)
- [[Vehicle Emissions results in increased abundance of Air Pollutants] which affects cellular metabolic process] which affects the abundance of fumaric acid, in Lung (PMID 37141245)
- [[Melatonin co-treated with ortho-topolin riboside] affects organic acid metabolic process] which results in decreased abundance of fumaric acid, in A549 Cells (PMID 38325522)
- [[Melatonin co-treated with ortho-topolin riboside] affects organic acid metabolic process] which results in decreased abundance of fumaric acid, in Lung, Cell Line, Tumor (PMID 38325522)
- [ortho-topolin riboside affects organic acid metabolic process] which results in decreased abundance of fumaric acid, in Lung, Cell Line, Tumor (PMID 38325522)
- [ochratoxin A affects regulation of cellular metabolic process] which results in increased abundance of fumaric acid, in Kidney Tubules, Proximal, Cell Line (PMID 30559759)
